MNXR152657: 3-oxoacyl-[acyl-carrier-protein] reductase (n-C12:0)

Reaction: NADP(+) (MNXM5) + (R)-3-Hydroxydodecanoyl-[acyl-carrier protein] (MNXM733304) = 3-Oxododecanoyl-[acyl-carrier protein] (MNXM728596) + NADPH (MNXM738702)
Not balanced or not checked.
EC numbers: 1.1.1.100 (3-oxoacyl-[acyl-carrier-protein] reductase); 2.3.1.-; 2.3.1.85 (fatty-acid synthase system); 2.3.1.86 (fatty-acyl-CoA synthase system)

The same reaction in each source database:
- BiGG 3OAR120 (3-oxoacyl-[acyl-carrier-protein] reductase (n-C12:0)): (R)-3-Hydroxydodecanoyl-[acyl-carrier protein] + Nicotinamide adenine dinucleotide phosphate = 3-Oxododecanoyl-[acyl-carrier protein] + H+ + Nicotinamide adenine dinucleotide phosphate - reduced
- BiGG 3OAR120_1 (3-oxoacyl-[acyl-carrier-protein] reductase (n-C12:0)): (R)-3-Hydroxydodecanoyl-[acyl-carrier protein] + Nicotinamide adenine dinucleotide phosphate = 3-Oxododecanoyl-[acyl-carrier protein] + H+ + Nicotinamide adenine dinucleotide phosphate - reduced
- BiGG 3OAR120_m (3-oxoacyl-[acyl-carrier-protein] reductase (C12:0 forming)(mitochondrial)): Nicotinamide adenine dinucleotide phosphate + (R)-3-Hydroxydodecanoyl-[acyl-carrier protein] = H+ + Nicotinamide adenine dinucleotide phosphate - reduced + 3-Oxododecanoyl-[acyl-carrier protein]
